References for The Plastid Outer Envelope Porin of 16 kDa (OEP16) Family (TC 1.B.30)

Bölter, B. and J. Soll. (2001). Ion channels in the outer membranes of chloroplasts and mitochondria: open doors or regulated gates? EMBO J. 20: 1-6.
Linke, D., J. Frank, J.F. Holzwarth, J. Soll, C. Boettcher, and P. Fromme. (2000). In vitro reconstitution and biophysical characterization of OEP16, an outer envelope pore protein of pea chloroplasts. Biochemistry 39: 11050-11056.
Ni, d.a.Q., J. Zook, D.A. Klewer, R.A. Nieman, J. Soll, and P. Fromme. (2011). Isolation, folding and structural investigations of the amino acid transporter OEP16. Protein Expr Purif 80: 157-168.
Pohlmeyer, K., J. Soll, T. Steinkamp, S. Hinnah and R. Wagner. (1997). Isolation and charaterization of an amino acid-selective channel protein present in the chloroplastic outer envelope membrane. Proc. Natl. Acad. Sci. USA 94: 9504-9509.
Pudelski, B., A. Schock, S. Hoth, R. Radchuk, H. Weber, J. Hofmann, U. Sonnewald, J. Soll, and K. Philippar. (2012). The plastid outer envelope protein OEP16 affects metabolic fluxes during ABA-controlled seed development and germination. J Exp Bot 63: 1919-1936.
Samol, I., C. Rossig, F. Buhr, A. Springer, S. Pollmann, A. Lahroussi, D. von Wettstein, C. Reinbothe, and S. Reinbothe. (2011). The outer chloroplast envelope protein OEP16-1 for plastid import of NADPH:protochlorophyllide oxidoreductase A in Arabidopsis thaliana. Plant Cell Physiol. 52: 96-111.
Steinkamp, T., K. Hill, S.C. Hinnah, R. Wagner, T. Röhl, K. Pohlmeyer, and J. Soll. (2000). Identification of the pore-forming region of the outer chloroplast envelope protein OEP16. J. Biol. Chem. 275: 11758-11764.
Zook, J.D., T.R. Molugu, N.E. Jacobsen, G. Lin, J. Soll, B.R. Cherry, M.F. Brown, and P. Fromme. (2013). High-resolution NMR reveals secondary structure and folding of amino acid transporter from outer chloroplast membrane. PLoS One 8: e78116.